Pathway figure: Wound Induced Tanscriptional Regulation of Benzylisoquinoline Pathway and Characterization of Wound Inducible PsWRKY Transcription Factor from Papaver somniferum
Paper: Wound Induced Tanscriptional Regulation of Benzylisoquinoline Pathway and Characterization of Wound Inducible PsWRKY Transcription Factor from Papaver somniferum . Sonal Mishra, et al. PLoS One. 2013;8(1):e52784. PMC3559656, F10

Caption: Enzymes shown in blue are commonly induced by both wounding as well as methyl jasmonate. Enzymes shown in red are induced by methyl jasmonate only and enzymes in green are induced by wounding only. Fold induction was represented in comparison to actin.
